Enzyme: mannose-6-phosphate isomerase
EC 5.3.1.8
Class: Isomerases > Intramolecular oxidoreductases > Interconverting aldoses and ketoses, and related compounds
Systematic name: D-mannose-6-phosphate aldose-ketose-isomerase
Also called: phosphomannose isomerase; phosphohexomutase; phosphohexoisomerase; mannose phosphate isomerase; phosphomannoisomerase; D-mannose-6-phosphate ketol-isomerase

Reaction
D-mannose 6-phosphate = D-fructose 6-phosphate

Reactions in KEGG
D-Mannose 6-phosphate <=> D-Fructose 6-phosphate (R00772)
D-Mannose 6-phosphate <=> beta-D-Fructose 6-phosphate (R01819)

Substrates
D-mannose 6-phosphate

Products
D-fructose 6-phosphate

Pathways
Fructose and mannose metabolism (map00051)
Amino sugar and nucleotide sugar metabolism (map00520)
Metabolic pathways (map01100)
Biosynthesis of secondary metabolites (map01110)

Comment
A zinc protein.

Orthologs
mannose-6-phosphate isomerase (manA, MPI, K01809): human MPI; budding yeast PMI40; Arabidopsis DIN9, MEE31; E. coli manA
glucose/mannose-6-phosphate isomerase (pgi-pmi, K15916)
mannose-6-phosphate isomerase (pmi, K28465)
mannose-1-phosphate guanylyltransferase / mannose-6-phosphate isomerase (algA, xanB, K16011)

History
EC 5.3.1.8 created 1961, modified 1976

References
BRUNS FH et al. [Phosphomannose isomerase. I. Activity measurement and dependence of enzyme action on sulfhydryl groups and metals in some animal tissues.] Biochem Z 330:411-20 (1958) PMID:13596383
Gracy RW and Noltmann EA. Studies on phosphomannose isomerase. II. Characterization as a zinc metalloenzyme. J Biol Chem 243:4109-16 (1968) PMID:4969968
SLEIN MW. Phosphomannose isomerase. J Biol Chem 186:753-61 (1950) PMID:14794671
